DNA replication and repair

Organism: Gallus gallus
Source: Reactome R-GGA-1670466

Contains the pathways:
- Telomere maintenance
- DNA repair

Several key pathways of DNA repair in the chicken have been annotated, as well as the process of telomere maintenance.

Participating genes (sub-pathways included) (60): 5-MCDG, ACD, ATM, BRCA1, BRCA2, BRIP1, CABL, CDK1, CHEK1, CHEK2, DCLRE1A, DDB1, DINB1, DKC1, ERCC3, FANCD2, FANCG, FANCI, FANCL, GTF2H5, LIG4, MAD2L2, MBD4, MCPH1, MRE11, NBN, PCNA, PIAS1, PIF1, POLD3, POLE2, POT1, PRKDC, RAD50, RAD51A, RCJMB04_19b7, RCJMB04_24j13, RCJMB04_28a17, RCJMB04_37a17, RCJMB04_4j11, REV1, RFC2, RPA1, RPS27A, SMC1, SMC3, TERC, TERF1, TERF2, TERF2IP, TERT, UBA52, UBB, Unknown, XPA, XRCC6, pol eta, rad17, rad9, ung